CLIC5: pathway-derived functional interactions
Reactome functional interaction network. Organism: Homo sapiens.

- CLIC5 is acted on by [activation] OTOG, OTOGL, STRC.
- CLIC5 is functionally linked, without direction, to [same complex] CAPZA1, CAPZA2, CAPZB, CASK, CDH23, CIB2, EPB41L1, EPB41L3, EPS8, EPS8L2, ESPN, ESPNL, EZR, FSCN2, GRXCR1, GRXCR2, GSN, LHFPL5, MPP1, MSN, MYH9, MYO15A, MYO1C, MYO3A, MYO3B, MYO7A, PCDH15, PJVK, PLS1, RDX, RIPOR2, SPTAN1, SPTBN1, TMC1, TMC2, TMIE, TPRN, TRIOBP, TWF1, TWF2, USH1C, USH1G, WHRN, XIRP2.